Relations of Homo sapiens D-erythro-3-methylmalate(2-) in HumanCyc, through Pathway Commons
The pairs below are inferred automatically from reactions and complexes. Any citations are for those, not for the pair itself.

D-erythro-3-methylmalate(2-) is produced from glyoxylate; propionyl-CoA(4-).